Reaction: 1-octadec-9-enoyl-sn-glycerol 3-phosphate + Triacylglycerol (16:0/18:1(11Z)/18:1(11Z)) = 1,2-Diacyl-sn-glycerol (1-hexadecanoyl,2-(11Z)-octadecenoyl, 16:0/18:1(11Z)) + 1-(9Z)-octadecenoyl,2-(11Z)-octadecenoyl-sn-glycerol 3-phosphate
Not balanced or not checked.
Compounds:
- 1-octadec-9-enoyl-sn-glycerol 3-phosphate (MNXM145555; biggM:1odec9eg3p)
- Triacylglycerol (16:0/18:1(11Z)/18:1(11Z)) (MNXM728749; biggM:tag16018111Z18111Z)
- 1,2-Diacyl-sn-glycerol (1-hexadecanoyl,2-(11Z)-octadecenoyl, 16:0/18:1(11Z)) (MNXM145578; biggM:12dgr16018111Z)
- 1-(9Z)-octadecenoyl,2-(11Z)-octadecenoyl-sn-glycerol 3-phosphate (MNXM145697; biggM:pa1819Z18111Z)

The same reaction in each source database:
- BiGG: 1-octadec-9-enoyl-sn-glycerol 3-phosphate + Triacylglycerol (16:0/18:1(11Z)/18:1(11Z)) = 1,2-Diacyl-sn-glycerol (1-hexadecanoyl,2-(11Z)-octadecenoyl, 16:0/18:1(11Z)) + 1-(9Z)-octadecenoyl,2-(11Z)-octadecenoyl-sn-glycerol 3-phosphate

Names: Phospholipid: diacylglycerol acyltransferase (18:1(11Z))

Source identifiers: BiGG PLDAGAT16018111Z18111Z3
MetaNetX MNXR102905
